A biochemical reaction

[Equation]
N4-(Acetyl-beta-D-glucosaminyl)asparagine + H2O <=> N-Acetyl-D-glucosamine + L-Asparagine

[Compounds]
H2O (C00001, H2O)
N-Acetyl-D-glucosamine (C00140, C8H15NO6)
L-Asparagine (C00152, C4H8N2O3)
N4-(Acetyl-beta-D-glucosaminyl)asparagine (C04540, C12H21N3O8)

[Substrate-product pairs]
N-Acetyl-D-glucosamine / N4-(Acetyl-beta-D-glucosaminyl)asparagine (RC00481)
L-Asparagine / N4-(Acetyl-beta-D-glucosaminyl)asparagine (RC00482)

Name of this reaction: 1-beta-aspartyl-N-acetyl-D-glucosaminylamine L-asparaginohydrolase
KEGG reaction R01266

[Enzymes]
beta-aspartyl-N-acetylglucosaminidase (EC 3.2.2.11)

[Cross-references]
RHEA: 12327
